Reaction: alpha-Gal-(1->3)-alpha-Glc-(1->3)-alpha-Man-(1->2)-alpha-Man-(1->2)-alpha-Man-(1->3)-[alpha-Man-(1->2)-alpha-Man-(1->3)-[alpha-Man-(1->2)-alpha-Man-(1->6)]-alpha-Man-(1->6)]-beta-Man-(1->4)-beta-GlcNAc-(1->4)-alpha-GlcNAc(PP-Dol) (MNXM1070) + dolichyl phosphate (MNXM1107957) = Dolichyl D-glucosyl phosphate (MNXM511601) + (GlcNAc)2(Man)9(PP-Dol)1 (MNXM726492)
Not balanced or not checked.
Compounds:
- alpha-Gal-(1->3)-alpha-Glc-(1->3)-alpha-Man-(1->2)-alpha-Man-(1->2)-alpha-Man-(1->3)-[alpha-Man-(1->2)-alpha-Man-(1->3)-[alpha-Man-(1->2)-alpha-Man-(1->6)]-alpha-Man-(1->6)]-beta-Man-(1->4)-beta-GlcNAc-(1->4)-alpha-GlcNAc(PP-Dol) (MNXM1070; chebi:59081), C107H182N2O72P2, charge 0, SMILES CC(=O)N[C@H]1[C@H](O[C@H]2[C@H](O)[C@@H](NC(C)=O)[C@@H](OP(=O)(O)OP(=O)(O)OCCC(C)CC/C=C(\C)CC/C=C(\C)CC/C=C(\C)CCC=C(C)C)O[C@@H]2CO)O[C@H](CO)[C@@H](O[C@@H]2O[C@H](CO[C@H]3O[C@H](CO[C@H]4O[C@H](CO)[C@@H](O)[C@H](O)[C@@H]4O[C@H]4O[C@H](CO)[C@@H](O)[C@H](O)[C@@H]4O)[C@@H](O)[C@H](O[C@H]4O[C@H](CO)[C@@H](O)[C@H](O)[C@@H]4O[C@H]4O[C@H](CO)[C@@H](O)[C@H](O)[C@@H]4O)[C@@H]3O)[C@@H](O)[C@H](O[C@H]3O[C@H](CO)[C@@H](O)[C@H](O)[C@@H]3O[C@H]3O[C@H](CO)[C@@H](O)[C@H](O)[C@@H]3O[C@H]3O[C@H](CO)[C@@H](O)[C@H](O[C@H]4O[C@H](CO)[C@@H](O)[C@H](O[C@H]5O[C@H](CO)[C@H](O)[C@H](O)[C@H]5O)[C@H]4O)[C@@H]3O)[C@@H]2O)[C@@H]1O
- dolichyl phosphate (MNXM1107957; chebi:16214), C25H45O4P, charge 0, SMILES CC(C)=CCC/C(C)=C/CC/C(C)=C/CC/C(C)=C\CCC(C)CCOP(=O)(O)O
- Dolichyl D-glucosyl phosphate (MNXM511601; seedM:cpd21701)
- (GlcNAc)2(Man)9(PP-Dol)1 (MNXM726492; seedM:cpd21504)

The same reaction in each source database:
- ModelSEED: (GlcNAc)2(Man)9(PP-Dol)1 + Dolichyl D-glucosyl phosphate = Dolichyl phosphate + (Glc)1(GlcNAc)2(Man)9(PP-Dol)1

Names: R_R06262_c; dolichyl beta-D-glucosyl phosphate:D-Man-alpha-(1->2)-D-Man-alpha-(1->2)-D-Man-alpha-(1->3)-[D-Man-alpha-(1->2)-D-Man-alpha-(1->3)-[D-Man-alpha-(1->2)-D-Man-alpha-(1->6)]-D-Man-alpha-(1->6)]-D-Man-beta-(1->4)-D-GlcNAc-beta-(1->4)-D-GlcNAc-diphosphodolichol alpha-1,3-glucosyltransferase

Source identifiers: ModelSEED rxn31502
MetaNetX MNXR179845
